Reaction: Cs+ <-> Cs+ (SABIO-RK)

Oryza sativa:
  Cs+ => Cs+; rate law Michaelis-Menten; 28 °C; Km(Cs+) 3e-05 to 5e-05 M
  Cs+ => Cs+; rate law Michaelis-Menten; recombinant; 28 °C; Km(Cs+) 1.1e-05 ± 2e-06 M